MNXR132834: reaction in the MetaNetX namespace

Reaction: H2O2 + 4-methylphenol = 4-methylcatechol + H2O
Mass and charge balanced.
EC numbers: 1.11.1.7 (peroxidase); 1.14.18.1 (tyrosinase)

The same reaction in each source database:
- SABIO-RK 6632: H2O2 + 4-Cresol = H2O + 4-Methylcatechol
